Regulated entity: SYT1
Type: protein
Organism: Homo sapiens
Identifier: P21579
Protein name: Synaptotagmin-1

Curated causal relations that act on it:
1. SNAP91 (Clathrin coat assembly protein AP180) up-regulates the quantity of SYT1 by binding.
  Evidence (PMID 26903854; Homo sapiens, neuron): the monomeric adaptor proteins AP180/CALM and stonin-2 are required for the efficient retrieval of synaptobrevin II (sybII) and synaptotagmin-1 respectively .Stonin-2 and AP-2 are also Required for Efficient Synaptotagmin-1 Retrieval. the monomeric adaptor proteins AP180/CALM and stonin-2 are required for the efficient retrieval of synaptobrevin II (sybII) and synaptotagmin-1 respectively.
2. STON2 (Stonin-2) up-regulates the quantity of SYT1 by binding.
  Evidence (PMID 26903854; Homo sapiens, neuron): the monomeric adaptor proteins AP180/CALM and stonin-2 are required for the efficient retrieval of synaptobrevin II (sybII) and synaptotagmin-1 respectively .Stonin-2 and AP-2 are also Required for Efficient Synaptotagmin-1 Retrieval. the monomeric adaptor proteins AP180/CALM and stonin-2 are required for the efficient retrieval of synaptobrevin II (sybII) and synaptotagmin-1 respectively.
3. SV2A (Synaptic vesicle glycoprotein 2A) up-regulates the quantity of SYT1 by binding.
  Evidence (PMID 26903854; Homo sapiens, neuron): Recent studies have revealed that sybII and synaptotagmin-1 interact with other SV cargoes to ensure a high fidelity of retrieval. These cargoes are synaptophysin (for sybII) and SV2A (for synaptotagmin-1). SV2A Acts as an iTRAP to Direct Synaptotagmin-1 Retrieval to SVs.
4. calcium(2+) (small molecule) up-regulates the activity of SYT1 by chemical activation.
  Evidence (PMID 16679567; Homo sapiens): Because synaptotagmins bind SNAP-25 and Ca2+, SNAP-25 has also been linked to the Ca2+ dependence of exocytosis (42). One model suggests that synaptotagmin blocks full SNARE fusion pore formation by binding to t-SNAREs.This interaction prevents fusion from occurring in the absence of calcium. When Ca2+ is present, synaptotagmin releases the t-SNAREs so they can fully zipper with the v-SNARE, leading to fusion